Crimidine
KEGG compound C19138

## Properties
- Formula: C7H10ClN3
- Exact mass: 171.0563
- Mol weight: 171.63

## Classification
- Pesticides > Obsolete pesticides > Rodenticides > Others

## Cross-references
- CAS: 535-89-7
- PubChem: 124489810
- ChEBI: 82258
